# plasma membrane
Organism: Homo sapiens
Source: LOCATE, locational category of intercellular communication

Members (47):
ABCC6, AJAP1, AQP3, AQP4, ASGR1, ASGR2, ATP5F1B, CD44, CD58, CDH1, CDH2, CDH5, CHRM3, EGFR, GUCY2C, HEPH, HTR1A, ICAM2, IL6R, KATNAL2, KCND2, KCNJ10, KCNJ15, KCNJ4, M6PR, MAP4K2, MOG, NGFR, PDXDC1, SCNN1A, SLC10A1, SLC12A2, SLC14A2, SLC15A1, SLC16A1, SLC22A2, SLC30A5, SLC34A2, SLC38A4, SLC4A4, SLC5A1, SLC7A10, SLCO1B1, STXBP2, TSC2, UPK3A, VAMP8